hsa-miR-3942-5p
Homo sapiens, miRTarBase

Content: experimentally tested microRNA to target interactions; genes are those of the organism named

Weak evidence from HITS-CLIP, PMID 23313552 (4):
- ACBD5 (acyl-CoA binding domain containing 5)
- BAHD1 (bromo adjacent homology domain containing 1)
- MGLL (monoglyceride lipase)
- NRIP1 (nuclear receptor interacting protein 1)

Weak evidence from HITS-CLIP, PMID 23824327 (5):
ABLIM1, ACSBG1, ESD, GAN, RBBP4

Weak evidence from HITS-CLIP, PMID 24906430 (2):
KCNIP3, VSNL1

Weak evidence from HITS-CLIP, PMID 27418678 (1):
- ACTC1 (actin alpha cardiac muscle 1)

Weak evidence from HITS-CLIP, PMID 28735896 (1):
ETV3

Weak evidence from PAR-CLIP, PMID 20371350 (10):
- BAG4 (BAG cochaperone 4)
- BMI1 (BMI1 proto-oncogene, polycomb ring finger)
- COMMD3-BMI1 (COMMD3-BMI1 readthrough)
- DEPDC1B (DEP domain containing 1B)
- FOXJ3 (forkhead box J3)
- RPL7L1 (ribosomal protein L7 like 1)
- SDCBP (syndecan binding protein)
- SERBP1 (SERPINE1 mRNA binding protein 1)
- SNTB2 (syntrophin beta 2)
- SNX18 (sorting nexin 18)

Weak evidence from PAR-CLIP, PMID 21572407 (17):
- CNKSR3 (CNKSR family member 3)
- CYP26B1 (cytochrome P450 family 26 subfamily B member 1)
- EPM2AIP1 (EPM2A interacting protein 1)
- HOXA10 (homeobox A10)
- LCLAT1 (lysocardiolipin acyltransferase 1)
- MPRIP (myosin phosphatase Rho interacting protein)
- NUMB (NUMB endocytic adaptor protein)
- PDZD8 (PDZ domain containing 8)
- SCD (stearoyl-CoA desaturase)
- SETD5 (SET domain containing 5)
- SLBP (stem-loop histone mRNA binding protein)
- SLC5A3 (solute carrier family 5 member 3)
- SNX5 (sorting nexin 5)
- TBPL1 (TATA-box binding protein like 1)
- UBE2B (ubiquitin conjugating enzyme E2 B)
- VKORC1L1 (vitamin K epoxide reductase complex subunit 1L1)
- YAF2 (YY1 associated factor 2)

Weak evidence from PAR-CLIP, PMID 22012620 (4):
AGO2, PTAR1, TNRC6A, TGIF1

Weak evidence from PAR-CLIP, PMID 22100165 (1):
ITM2A

Weak evidence from PAR-CLIP, PMID 23446348 (11):
TMEM100 ATG12 IER3 SETBP1 PER1 EN2 IL6ST PRR14L GRPEL2 INTU FLCN

Weak evidence from PAR-CLIP, PMID 23592263 (11):
- ARL6IP1 (ARL6 interacting reticulophagy regulator 1)
- TRIP4 (thyroid hormone receptor interactor 4)
- FIGN (fidgetin, microtubule severing factor)
- ATP6V0B (ATPase H+ transporting V0 subunit b)
- EOGT (EGF domain specific O-linked N-acetylglucosamine transferase)
- SHOC2 (SHOC2 leucine rich repeat scaffold protein)
- C5orf24 (chromosome 5 open reading frame 24)
- RBM12 (RNA binding motif protein 12)
- RAB14 (RAB14, member RAS oncogene family)
- CPEB2 (cytoplasmic polyadenylation element binding protein 2)
- RGMB (repulsive guidance molecule BMP co-receptor b)

Weak evidence from PAR-CLIP, PMID 24398324 (6):
- CEP55 (centrosomal protein 55)
- E2F7 (E2F transcription factor 7)
- PFN1 (profilin 1)
- PRICKLE2 (prickle planar cell polarity protein 2)
- RBBP6 (RB binding protein 6, ubiquitin ligase)
- TSLIG3A (tRNA splicing ligase complex subunit 3A)

Weak evidence from PAR-CLIP, PMID 26701625 (3):
C22orf39, SBNO1, SESN1

Weak evidence from PAR-CLIP, PMID 27292025 (3):
RHNO1, ATP6V1E1, FDX1
